3',5'-cyclic GMP(1-) (Homo sapiens): relations recorded in Recon X
These relations were computed from reaction records, so a cited paper may support only one of the underlying steps.

3',5'-cyclic GMP(1-) is produced from GTP(4-) [PMID 1352257, 7601467, 7761400, 7777544, 7954658, 8838319 and 8 more].
3',5'-cyclic GMP(1-) is used to produce guanosine 5'-monophosphate(2-) [PMID 8786098, 8884271, 9210593, 9419816, 9624146, 9716380 and 10 more].